Main metabolic pathways involved in cancer
Endoplasmic Reticulum Stress and Its Role in Metabolic Reprogramming of Cancer. Salvatore Zarrella, et al. Metabolites. 2025 Apr;15(4). PMC12029571, F2

Schematic representation of the main metabolic pathways involved in cancer. In tumors, elevated carnitine is associated with increased fatty acid oxidation and increased mitochondrial function. In cancer cells, glucose is the major carbon source for fatty acid synthesis: glucose is converted to acetyl-CoA and then to citrate in the mitochondria. The enzyme ACLY cleaves citrate to produce acetyl-CoA, which is used for the biosynthesis of fatty acids and cholesterol. Alterations in phospholipid (lysoPL) compositions, triggered by iPLA2 (calcium-independent phospholipase A2), are linked to tumor progression. Cholesterol-rich lipid rafts in cancer cell membranes act as platforms for receptor clustering and signal transduction, enhancing pathways such as PI3K/protein kinase B (Akt). Cholesterol and lipid accumulation promotes overexpression of SREBP1, enhancing lipogenesis and metastatic potential. Ketone bodies are metabolic by-products of fatty acid oxidation, used by tumor cells as an energy source to fuel rapid proliferation. Created with BioRender.com

Possible Homo sapiens genes, matched automatically to the figure's text: CPT2, ACY1, FASN, SCD, TG
